MNXR204968: reaction in the MetaNetX namespace

Reaction: H(+) [side 1] + ADP [side 1] + Glycyl-Glutamate [side 1] + phosphate [side 1] = ATP [side 1] + Glycyl-Glutamate [side 2] + H2O [side 1]
Mass and charge balanced. Transport between compartments.
Compounds:
- H(+) (MNXM1; mnx:PROTON), H, charge 1, SMILES [H+]
- ADP (MNXM40333; chebi:456216), C10H12N5O10P2, charge -3, SMILES NC1=NC=NC2=C1N=CN2[C@@H]1O[C@H](COP(=O)([O-])OP(=O)([O-])[O-])[C@@H](O)[C@H]1O
- Glycyl-Glutamate (MNXM526036; chebi:193748), C7H12N2O5, charge 0, SMILES NCC(=O)NC(CCC(=O)O)C(=O)O
- phosphate (MNXM9; chebi:43474), HO4P, charge -2, SMILES [H]OP(=O)([O-])[O-]
- ATP (MNXM3; chebi:30616), C10H12N5O13P3, charge -4, SMILES NC1=NC=NC2=C1N=CN2[C@@H]1O[C@H](COP(=O)([O-])OP(=O)([O-])OP(=O)([O-])[O-])[C@@H](O)[C@H]1O
- H2O (WATER; mnx:WATER), H2O, charge 0, SMILES [H]O[H]

The same reaction in each source database:
- VMH GLYGLUabc: Water [cytosol] + ATP [cytosol] + Glycyl-L-glutamate [extracellular] => h [cytosol] + ADP [cytosol] + hydrogenphosphate [cytosol] + Glycyl-L-glutamate [cytosol]
- VMH GLYGLUabcpp: Water [cytosol] + ATP [cytosol] + Glycyl-L-glutamate [periplasm] => h [cytosol] + ADP [cytosol] + hydrogenphosphate [cytosol] + Glycyl-L-glutamate [cytosol]
